Decreased, bile flow
Key event 1058, AOP-Wiki

Level of organisation: Organ
Organ: bile canaliculi
Component: object bile (UBERON:0001970), action decreased
Upstream events: Increased, PPAR-alpha activation
Downstream events: Increased, cholestasis

Part of:
- PPARalpha activation leading to pancreatic acinar tumors in the rat and mouse (AOP 166, as key event)